Organism: Rhodopseudomonas palustris (strain TIE-1)

Member: Acyl carrier protein, gene acpP (Rpal_3483), UniProt B3Q9T1
  Location: Cytoplasm
  Function: Carrier of the growing fatty acid chain in fatty acid biosynthesis.
  Evidence for the pathway: by sequence model
Member: 3-hydroxydecanoyl-[acyl-carrier-protein] dehydratase, gene fabA (Rpal_0429), UniProt B3QAA3, EC 4.2.1.59, 5.3.3.14
  a (3R)-hydroxyacyl-[ACP] = a (2E)-enoyl-[ACP] + H2O [RHEA:13097]
  (3R)-hydroxydecanoyl-[ACP] = (2E)-decenoyl-[ACP] + H2O [RHEA:41860]
  (2E)-decenoyl-[ACP] = (3Z)-decenoyl-[ACP] [RHEA:23568]
  Location: Cytoplasm
  Function: Necessary for the introduction of cis unsaturation into fatty acids. Catalyzes the dehydration of (3R)-3-hydroxydecanoyl-ACP to E-(2)-decenoyl-ACP and then its isomerization to Z-(3)-decenoyl-ACP. Can catalyze the dehydratase reaction for beta-hydroxyacyl-ACPs with saturated chain lengths up to 16:0, being most active on intermediate chain length.
  Evidence for the pathway: by sequence model

Pathway: fatty acid biosynthesis (lipid metabolism) in Rhodopseudomonas palustris (strain TIE-1).
